Extracellular exchange in Mycobacterium tuberculosis H37Rv
Subsystem of iEK1008, a genome-scale metabolic model of Mycobacterium tuberculosis H37Rv. It holds 110 reactions.

Boundary reactions, extracellular space, leaves the system: L-Lactate; Lactose; L-Leucine; L-Lysine; L-Malate; Maltose; Maltoheptaose; Methanol; L-Methionine; Sodium; Nitrite; Nitrate; Nitric oxide; Octadecanoate (n-C18:0); Ornithine; Phenylacetic acid; Phthiocerol dimycocerosate A (Mtb); Phenol palmitic acid; Acetyl-cystine-bimane; L-Phenylalanine; Beta-Alanine; D-Alanine; L-Alanine; D Arabinose; L-Arabinose; Propionate (n-C3:0); Phenol phthiocerol dimycocerosate (Mtb); L-Proline; Pyruvate; D-Ribose; D-Serine; L-Serine; L-Arginine; L-Aspartate; Shikimate; Succinate; L-tartrate; ATP; Bimane; Choline; L-Threonine; Trehalose; L-Tryptophan; CO2; Thiosulfate; Tetradecanoate (n-C14:0); L-Tyrosine; L-Valine; Coenzyme A; Co2+; L-Carnitine; Copper; Cytidine; Acetate; 4-Aminobenzoate; Formate; Ethanolamine; Fe2+; 2-Oxoglutarate; Guanine; Fumarate; D-Galactose; D-Glucose; Acetamide; Urea; L-Glutamate; Glycine; Glycine betaine; Glycerol 3-phosphate; Reduced glutathione; Hydrogen; Carbonic acid; Hydrogen sulfide; Hexadecanoate (n-C16:0); L-Histidine; Indole 3 acetaldehyde; L-Isoleucine; Potassium; Nickel; Manganese; Nonadecan-1-ol-CoA; L-Glutamine; 4-Hydroxy-benzyl alcohol; Octacosanoyl-CoA; Pyridoxine; Glycolate; Carbon monoxide; Protoheme; Phosphatidylcholine; 3-[(3aS,4S,5R,7aS)-5-hydroxy-7a-methyl-1-oxo-octahydro-1H-indene-4-carboxylate; Acetaldehyde; Octadecenoate (n-C18:1); Adenosylcobalamin; Molybdate; Biotin.

Boundary reactions, extracellular space, both ways: Magnesium; Ammonium; O2; Phosphate; L-Asparagine; Sulfate; Calcium; Citrate; Chloride; Iron (Fe3+); Glycerol; H2O; H+; Chsterol c; Ethanol.